an N(4)-{beta-D-GlcNAc-(1->2)-alpha-D-Man-(1->3)-[beta-D-GlcNAc-(1->2)-alpha-D-Man-(1->6)]-beta-D-Man-(1->4)-beta-D-GlcNAc-(1->4)-[alpha-L-Fuc-(1->6)]-beta-D-GlcNAc}-L-asparaginyl-[protein] + UDP-N-acetyl-alpha-D-glucosamine = N(4)-{beta-D-GlcNAc-(1->2)-[beta-D-GlcNAc-(1->4)]-alpha-D-Man-(1->3)-[beta-D-GlcNAc-(1->2)-alpha-D-Man-(1->6)]-beta-D-Man-(1->4)-beta-D-GlcNAc-(1->4)-[alpha-L-Fuc-(1->6)]-beta-D-GlcNAc}-asparaginyl-[protein] + UDP + H(+)
Rhea reaction RHEA:69623

Left side:
- an N(4)-{beta-D-GlcNAc-(1->2)-alpha-D-Man-(1->3)-[beta-D-GlcNAc-(1->2)-alpha-D-Man-(1->6)]-beta-D-Man-(1->4)-beta-D-GlcNAc-(1->4)-[alpha-L-Fuc-(1->6)]-beta-D-GlcNAc}-L-asparaginyl-[protein]: GENERIC:13532; reactive part an N(4)-{beta-D-GlcNAc-(1->2)-alpha-D-Man-(1->3)-[beta-D-GlcNAc-(1->2)-alpha-D-Man-(1->6)]-beta-D-Man-(1->4)-beta-D-GlcNAc-(1->4)-[alpha-L-Fuc-(1->6)]-beta-D-GlcNAc}-L-Asn residue (CHEBI:137207)
- UDP-N-acetyl-alpha-D-glucosamine [UDP-N-acetyl-α-D-glucosamine(2−)]: CHEBI:57705; formula C17H25N3O17P2, charge -2; SMILES CC(=O)N[C@H]1[C@@H](OP(=O)([O-])OP(=O)([O-])OC[C@H]2O[C@@H](n3ccc(=O)[nH]c3=O)[C@H](O)[C@@H]2O)O[C@H](CO)[C@@H](O)[C@@H]1O
Right side:
- N(4)-{beta-D-GlcNAc-(1->2)-[beta-D-GlcNAc-(1->4)]-alpha-D-Man-(1->3)-[beta-D-GlcNAc-(1->2)-alpha-D-Man-(1->6)]-beta-D-Man-(1->4)-beta-D-GlcNAc-(1->4)-[alpha-L-Fuc-(1->6)]-beta-D-GlcNAc}-asparaginyl-[protein]: GENERIC:18198; reactive part N(4)-{beta-D-GlcNAc-(1->2)-[beta-D-GlcNAc-(1->4)]-alpha-D-Man-(1->3)-[beta-D-GlcNAc-(1->2)-alpha-D-Man-(1->6)]-beta-D-Man-(1->4)-beta-D-GlcNAc-(1->4)-[alpha-L-Fuc-(1->6)]-beta-D-GlcNAc}-L-Asn residue (CHEBI:187877)
- UDP [UDP(3−)]: CHEBI:58223; formula C9H11N2O12P2, charge -3; SMILES O=c1ccn([C@@H]2O[C@H](COP(=O)([O-])OP(=O)([O-])[O-])[C@@H](O)[C@H]2O)c(=O)[nH]1
- H(+) [hydron]: CHEBI:15378; formula H, charge 1; SMILES [H+]
Reaction SMILES (left to right): *N[C@@H](CC(=O)N[C@@H]1O[C@H](CO[C@]2([H])O[C@@H](C)[C@@H](O)[C@@H](O)[C@@H]2O)[C@@H](O[C@@H]2O[C@H](CO)[C@@H](O[C@@H]3O[C@H](CO[C@H]4O[C@H](CO)[C@@H](O)[C@H](O)[C@@H]4O[C@@H]4O[C@H](CO)[C@@H](O)[C@H](O)[C@H]4NC(C)=O)[C@@H](O)[C@H](O[C@H]4O[C@H](CO)[C@@H](O)[C@H](O)[C@@H]4O[C@@H]4O[C@H](CO)[C@@H](O)[C@H](O)[C@H]4NC(C)=O)[C@@H]3O)[C@H](O)[C@H]2NC(C)=O)[C@H](O)[C@H]1NC(C)=O)C(*)=O.CC(=O)N[C@H]1[C@@H](OP(=O)([O-])OP(=O)([O-])OC[C@H]2O[C@@H](N3C=CC(=O)NC3=O)[C@H](O)[C@@H]2O)O[C@H](CO)[C@@H](O)[C@@H]1O>>*N[C@@H](CC(=O)N[C@@H]1O[C@H](CO[C@@H]2O[C@@H](C)[C@@H](O)[C@@H](O)[C@@H]2O)[C@@H](O[C@@H]2O[C@H](CO)[C@@H](O[C@@H]3O[C@H](CO[C@H]4O[C@H](CO)[C@@H](O)[C@H](O)[C@@H]4O[C@@H]4O[C@H](CO)[C@@H](O)[C@H](O)[C@H]4NC(C)=O)[C@@H](O)[C@H](O[C@H]4O[C@H](CO)[C@@H](O[C@@H]5O[C@H](CO)[C@@H](O)[C@H](O)[C@H]5NC(C)=O)[C@H](O)[C@@H]4O[C@@H]4O[C@H](CO)[C@@H](O)[C@H](O)[C@H]4NC(C)=O)[C@@H]3O)[C@H](O)[C@H]2NC(C)=O)[C@H](O)[C@H]1NC(C)=O)C(*)=O.O=C1C=CN([C@@H]2O[C@H](COP(=O)([O-])OP(=O)([O-])[O-])[C@@H](O)[C@H]2O)C(=O)N1.[H+]
Status: approved, chemically balanced.

Enzymes curated in Swiss-Prot (12 proteins, 10 organisms):
- Homo sapiens (Human): MGAT4A, Alpha-1,3-mannosyl-glycoprotein 4-beta-N-acetylglucosaminyltransferase A (Q9UM21; physiological direction left-to-right; experimental; PMID:17006639); MGAT4B, Alpha-1,3-mannosyl-glycoprotein 4-beta-N-acetylglucosaminyltransferase B (Q9UQ53; physiological direction left-to-right; experimental; PMID:17006639)
- Bos taurus (Bovine): MGAT4A, Alpha-1,3-mannosyl-glycoprotein 4-beta-N-acetylglucosaminyltransferase A (O77836; physiological direction left-to-right; by similarity)
- Danio rerio (Zebrafish) (Brachydanio rerio): mgat4bQ9UQ53, Alpha-1,3-mannosyl-glycoprotein 4-beta-N-acetylglucosaminyltransferase B (Q6GMK0; physiological direction left-to-right; by similarity)
- Gallus gallus (Chicken): MGAT4A, Alpha-1,3-mannosyl-glycoprotein 4-beta-N-acetylglucosaminyltransferase A (Q5F407; physiological direction left-to-right; by similarity)
- Macaca fascicularis (Crab-eating macaque) (Cynomolgus monkey): MGAT4A, Alpha-1,3-mannosyl-glycoprotein 4-beta-N-acetylglucosaminyltransferase A (Q4R854; physiological direction left-to-right; by similarity)
- Mus musculus (Mouse): Mgat4b, Alpha-1,3-mannosyl-glycoprotein 4-beta-N-acetylglucosaminyltransferase B (Q812F8; physiological direction left-to-right; by similarity); Mgat4a, Alpha-1,3-mannosyl-glycoprotein 4-beta-N-acetylglucosaminyltransferase A (Q812G0; physiological direction left-to-right; by similarity)
- Pongo abelii (Sumatran orangutan) (Pongo pygmaeus abelii): MGAT4A, Alpha-1,3-mannosyl-glycoprotein 4-beta-N-acetylglucosaminyltransferase A (Q5REP8; physiological direction left-to-right; by similarity)
- Rattus norvegicus (Rat): Mgat4a, Alpha-1,3-mannosyl-glycoprotein 4-beta-N-acetylglucosaminyltransferase A (Q5M854; physiological direction left-to-right; by similarity)
- Xenopus laevis (African clawed frog): mgat4a, Alpha-1,3-mannosyl-glycoprotein 4-beta-N-acetylglucosaminyltransferase A (Q6GQI7; physiological direction left-to-right; by similarity)
- Xenopus tropicalis (Western clawed frog) (Silurana tropicalis): mgat4a, Alpha-1,3-mannosyl-glycoprotein 4-beta-N-acetylglucosaminyltransferase A (A4IID1; physiological direction left-to-right; by similarity)

Literature: PMID:17006639
